# MBD6 (methyl-CpG binding domain protein 6)

Organism: Homo sapiens
Source: CollecTRI2
Regulator class: DNA-binding transcription factor
Content: signed links from curated resources and from text mining of abstracts (ExTRI2); counts in brackets are statements of an increase or a decrease

Activated targets (1):
- CD274 (CD274 molecule): ExTRI2; PMID 35922063

Repressed targets (2):
- MBD2 (methyl-CpG binding domain protein 2): ExTRI2; PMID 23052207
- MBD3 (methyl-CpG binding domain protein 3): ExTRI2; PMID 23052207

Targets with no sign in the literature, given a positive sign by the database's default rules (1):
- POU5F1 (POU class 5 homeobox 1): ExTRI2; PMID 23052207
